Organism: Alkaliphilus metalliredigens (strain QYMF)

Sub-pathway: chorismate from D-erythrose 4-phosphate and phosphoenolpyruvate
Step 2 of 7: 3-dehydroquinate synthase, gene aroB (Amet_0650), UniProt A6TL07, EC 4.2.3.4
  7-phospho-2-dehydro-3-deoxy-D-arabino-heptonate = 3-dehydroquinate + phosphate [RHEA:21968]
  Cofactors: Co(2+), Zn(2+), NAD(+)
  Location: Cytoplasm
  Function: Catalyzes the conversion of 3-deoxy-D-arabino-heptulosonate 7-phosphate (DAHP) to dehydroquinate (DHQ).
  Evidence for the pathway: by sequence model
Step 4 of 7: Shikimate dehydrogenase (NADP(+)), gene aroE (Amet_1075), UniProt A6TM69, EC 1.1.1.25
  shikimate + NADP(+) = 3-dehydroshikimate + NADPH + H(+) [RHEA:17737]
  Function: Involved in the biosynthesis of the chorismate, which leads to the biosynthesis of aromatic amino acids. Catalyzes the reversible NADPH linked reduction of 3-dehydroshikimate (DHSA) to yield shikimate (SA).
  Evidence for the pathway: by sequence model
Step 6 of 7: 3-phosphoshikimate 1-carboxyvinyltransferase, gene aroA (Amet_0647), UniProt A6TL04, EC 2.5.1.19
  3-phosphoshikimate + phosphoenolpyruvate => 5-O-(1-carboxyvinyl)-3-phosphoshikimate + phosphate [RHEA:21256]
  Location: Cytoplasm
  Evidence for the pathway: by sequence model
Step 7 of 7: Chorismate synthase, gene aroC (Amet_0649), UniProt A6TL06, EC 4.2.3.5
  5-O-(1-carboxyvinyl)-3-phosphoshikimate = chorismate + phosphate [RHEA:21020]
  Cofactors: FMNH2
  Function: Catalyzes the anti-1,4-elimination of the C-3 phosphate and the C-6 proR hydrogen from 5-enolpyruvylshikimate-3-phosphate (EPSP) to yield chorismate, which is the branch point compound that serves as the starting substrate for the three terminal pathways of aromatic amino acid biosynthesis. This reaction introduces a second double bond into the aromatic ring system.
  Evidence for the pathway: by sequence model

Pathway: chorismate biosynthesis (metabolic intermediate biosynthesis) in Alkaliphilus metalliredigens (strain QYMF).
